Relations between molecules in a Homo sapiens pathway from HumanCyc.
Pathway Commons derived these pairs by rule from the database's reactions. Any PMIDs belong to those reactions, and may not test the pair.

beta-D-fructofuranose 6-phosphate(2-) is consumed under control of MPI [PMID 3080572, 8307007, 9525984, 9585601, 10980531, 12414827 and 1 more].
D-mannopyranose 6-phosphate(2-) is consumed under control of MPI.
beta-D-fructofuranose 6-phosphate(2-) is used to produce D-mannopyranose 6-phosphate(2-).
D-mannopyranose 6-phosphate(2-) is used to produce beta-D-fructofuranose 6-phosphate(2-).
MPI controls production of D-mannopyranose 6-phosphate(2-), beta-D-fructofuranose 6-phosphate(2-).

Genes (1): MPI
Small molecules (2): D-mannopyranose 6-phosphate(2-); beta-D-fructofuranose 6-phosphate(2-)

Pathway: D-mannose degradation